fog
Organism: Drosophila melanogaster
Protein name: Protein folded gastrulation

Receptors in cell-cell communication lists:
- mthl1 (Probable G protein-coupled receptor Mth-like 1): listed by FlyPhoneDB, FlyPhoneDB2; other; high rank; annotation